Data on one enzyme class from the literature (BRENDA) (part 2 of 3)
Reaction: Hydrolysis of proteins with broad specificity, and of Bz-Arg-OEt > Ac-Tyr-OEt. Does not hydrolyse peptide amides
Substrates and products in Bacillus licheniformis: azocasein + H2O -> ? (97% activity compared to casein) [Yilmaz 2016]; Bovine serum albumin + H2O -> ? (18% activity compared to casein) [Yilmaz 2016]; casein + H2O -> ? (the enzyme has a high affinity for the casein, best substrate) [Yilmaz 2016]; Gelatin + H2O -> ? (28% activity compared to casein) [Yilmaz 2016]; Hemoglobin + H2O -> ? (60% activity compared to casein) [Yilmaz 2016]
Metals and ions in Bacillus licheniformis: K+ (activates 15% at 10 mM) [Yilmaz 2016]; Mg2+ (activates 5% at 10 mM) [Yilmaz 2016]; Mn2+ (activates 14.5% at 10 mM) [Yilmaz 2016]; no effect on activity by Ca2+ [Yilmaz 2016]
Activators (+) in Bacillus licheniformis: 2-mercaptoethanol (94% activation at 1 mM, 70% at 5 mM) [Yilmaz 2016]
Inhibitors (-) in Bacillus licheniformis: acetone (loss of 64-74% activity at 15-50% v/v after 24 h, loss of 27-70% activity after 1 h) [Yilmaz 2016]; Ag+ (about 19% inhibition at 1-10 mM) [Yilmaz 2016]; butanol (loss of 40-68% activity at 15-50% v/v after 24 h, loss of 40-47% activity after 1 h) [Yilmaz 2016]; chloroform (loss of 45-88.5% activity at 15-50% v/v after 24 h, loss of 31-21% activity after 1 h) [Yilmaz 2016]; Co2+ (8% inhibition at 10 mM) [Yilmaz 2016]; DMSO (loss of 41-53% activity at 15-50% v/v after 24 h, loss of 21-48% activity after 1 h) [Yilmaz 2016]; DTNB (52-57% inhibition at 1-5 mM) [Yilmaz 2016]; EDTA (complete inhibition at 5 mM, 50% at 1 mM) [Yilmaz 2016]; ethanol (loss of 55-78% activity at 15-50% v/v after 24 h, loss of 8-55% activity after 1 h) [Yilmaz 2016]; Fe2+ (45% inhibition at 10 mM, 33.5% at 5 mM) [Yilmaz 2016]; formaldehyde (loss of 27-13% activity at 15-50% v/v after 24 h, loss of 46-47% activity after 1 h) [Yilmaz 2016]; H2O2 (73-74% inhibition at 1-5 mM) [Yilmaz 2016]; Isopropanol (loss of 39-45% activity at 15-50% v/v after 24 h, loss of about 50% activity after 1 h) [Yilmaz 2016]; methanol (loss of 75-100% activity at 15-50% v/v after 24 h, loss of 44-93% activity after 1 h) [Yilmaz 2016]; Ni2+ (32% inhibition at 10 mM, 28% at 5 mM) [Yilmaz 2016]; PMSF (complete inhibition at 5 mM, 97% at 1 mM) [Yilmaz 2016]; SDS (complete inhibition at 5 mM, 96% at 1 mM) [Yilmaz 2016]; Triton X-100 (45% inhibition at 5 mM, 39% at 1 mM) [Yilmaz 2016]; Tween 20 (66% inhibition at 5 mM, 39% at 1 mM) [Yilmaz 2016]; Tween 80 (72% inhibition at 1-5 mM) [Yilmaz 2016]; Urea (71% inhibition at 1 mM, 95.5% at 8 mM) [Yilmaz 2016]; Zn2+ (40% inhibition at 10 mM, 38% at 1-5 mM) [Yilmaz 2016]
KM in Bacillus licheniformis: Km and Vmax values of the protease enzyme purified from strain A10 are 0.033 mg/ml and 8.17 mmol/ml/min, respectively, with casein as substrate [Yilmaz 2016]
kcat in Bacillus licheniformis: 1.392 s-1 for casein (pH 8.0, 37°C) [Yilmaz 2016]
kcat/KM in Bacillus licheniformis: 1.392 mM-1 s-1 for casein (pH 8.0, 37°C) [Yilmaz 2016]
Function in Bacillus licheniformis: the enzyme is a serine protease [Yilmaz 2016]
Localisation in Bacillus licheniformis: extracellular [Yilmaz 2016]
Subunits in Bacillus licheniformis: x * 40550, extracellular enzyme, SDS-PAGE [Yilmaz 2016]
pH optimum in Bacillus licheniformis: 9 [Yilmaz 2016]
pH range in Bacillus licheniformis: 6-11 (activity range, 70% of maximal activity at pH 6.0, 60% at pH 11.0, profile overview) [Yilmaz 2016]
Temperature optimum in Bacillus licheniformis: 60-70 °C [Yilmaz 2016]
Temperature range in Bacillus licheniformis: 20-70 °C (over 70% of maximal activity within this range, profile overview) [Yilmaz 2016]
pH stability in Bacillus licheniformis: 6 (purified native extracellular enzyme, 40% of activity remaining) [Yilmaz 2016]; 7.5-10.5 (purified native extracellular enzyme, over 60% activity remianing within this range) [Yilmaz 2016]; 11 (purified native extracellular enzyme, 30% of activity remaining) [Yilmaz 2016]
Thermal stability in Bacillus licheniformis: 20-80 °C (purified native extracellular enzyme, over 50% activity remaining after 15-30 min. After 60-min incubation, the enzyme preserves 70.74%, 54.22%, 94.82%, and 98.47% of its activity at 40°C, 50°C, 60°C, and 70°C, respectively) [Yilmaz 2016]; 60-70 °C (purified native extracellular enzyme, 1 h, 90% activity remaining) [Yilmaz 2016]
Purification in Bacillus licheniformis: native extracellular enzyme 1.38fold from strain A10 by ammonium sulfate fractionation, dialysis, and anion exchange chromatography [Yilmaz 2016]
Substrates and products in Streptomyces sp. M30: Bovine serum albumin + H2O -> ? [Xin 2015]; bovine serum fibrin + H2O -> ? [Xin 2015]; casein + H2O -> ? [Xin 2015]; activity with gelatin [Xin 2015]
Metals and ions in Streptomyces sp. M30: Cu2+ (activates 47% at 1 mM) [Xin 2015]; Mn2+ (activates 13% at 1 mM) [Xin 2015]; Ni2+ (activates 12% at 1 mM) [Xin 2015]
Activators (+) in Streptomyces sp. M30: dimethyl sulfoxide (12% activation at 5%) [Xin 2015]; dimethylformamide (15% activation at 5%) [Xin 2015]; Tween 80 (21% activation at 1%) [Xin 2015]; Urea (23% activation at 1 M) [Xin 2015]
Inhibitors (-) in Streptomyces sp. M30: acetone (13% inhibition at 10%) [Xin 2015]; acetonitrile (48% inhibition at 10%) [Xin 2015]; DTT [Xin 2015]; EDTA [Xin 2015]; EGTA [Xin 2015]; ethanol (39.5% inhibition at 10%) [Xin 2015]; Isopropanol (68% inhibition at 10%) [Xin 2015]; no or poor inhibition by Ba2+, Cr3+, K+, Fe3+, Ca2+, Zn2+, and Mg2+, all at 1 mM. No inhibition by methanol at 10% [Xin 2015]; PMSF (complete inhibition) [Xin 2015]
KM in Streptomyces sp. M30: Km and Vmax values are estimated to be 35.7 mg/ml, and 5 × 104 U/mg for casein, Michaelis-Menten kinetics are calculated using Lineweaver-Burk double-reciprocal plots [Xin 2015]
Specific activity in Streptomyces sp. M30: 29.07 µmol/min/mg (purified extracellular enzyme, pH 9.0, 75°C) [Xin 2015]
Function in Streptomyces sp. M30: the enzyme sequence cotains conserved Asp156, His187, and Ser339 residues of alkaline protease. The enzyme is a serine protease [Xin 2015]
Localisation in Streptomyces sp. M30: extracellular [Xin 2015]
Subunits in Streptomyces sp. M30: x * 37102, mass spectrometry [Xin 2015]; enzyme peptide mass fingerprint analysis [Xin 2015]
pH optimum in Streptomyces sp. M30: 9 [Xin 2015]
pH range in Streptomyces sp. M30: 5.5-10.5 (over 50% of maximal activity within this range, profile overview) [Xin 2015]; 7-9 (over 90% of maximal activity within this range, profile overview) [Xin 2015]
Temperature optimum in Streptomyces sp. M30: 80 °C [Xin 2015]
Temperature range in Streptomyces sp. M30: 40-90 °C (activity range, profile overview) [Xin 2015]; 70-85 °C (over 50% activity within this range, profile overview) [Xin 2015]
pH stability in Streptomyces sp. M30: 4-9 (purified recombinant enzyme, over 90% activity remaining) [Xin 2015]
Thermal stability in Streptomyces sp. M30: 40 °C (purified recombinant enzyme, 2.5 h, completely stable at) [Xin 2015]; 50 °C (purified recombinant enzyme, 30 min, 55% activity remaining, inactivation after 2.5 h) [Xin 2015]; 60 °C (purified recombinant enzyme, 30 min, 40% activity remaining, inactivation after 2 h) [Xin 2015]; 70 °C (purified recombinant enzyme, 30 min, inactivation) [Xin 2015]
Organic solvents in Streptomyces sp. M30: stable in the presence of methanol and acetone [Xin 2015]
Cloning in Streptomyces sp. M30: gene sapHM, DNA and amino acid sequence determination and analysis, phylogenetic tree [Xin 2015]
Purification in Streptomyces sp. M30: native extracellular enzyme 7fold from strain M30 by ammonium sulfate fractionation, hydrophobic interaction chromatography, and anion exchange chromatography [Xin 2015]
Application in Streptomyces sp. M30: industry (alkaline proteases are a major group of industrial enzymes that hydrolyze proteins into short peptides and amino acids, and catalyze peptide synthesis) [Xin 2015]
Substrates and products in Aspergillus terreus: Bovine serum albumin + H2O -> ? [Niyonzima 2015]; casein + H2O -> ? (best substrate) [Niyonzima 2015]; Gelatin + H2O -> ? (the active enzyme degrades the copolymerized gelatin with high activity) [Niyonzima 2015]; hen egg albumin + H2O -> ? [Niyonzima 2015]
Metals and ions in Aspergillus terreus: Ca2+ (activates 82.6% at 10 mM) [Niyonzima 2015]; Co2+ (activates 21.1% at 10 mM) [Niyonzima 2015]; Mg2+ (activates 52.2% at 10 mM) [Niyonzima 2015]; no or poor effects by 10 mM of K+, Ba2+, Cu2+, and Fe2+ [Niyonzima 2015]
Activators (+) in Aspergillus terreus: no effect by H2O2 and NaClO [Niyonzima 2015]; SDS [Niyonzima 2015]; Triton X-100 [Niyonzima 2015]; Tween 80 [Niyonzima 2015]
Inhibitors (-) in Aspergillus terreus: DTT (9.9% inhibition at 5 mM) [Niyonzima 2015]; EDTA (12.7% inhibition at 5 mM) [Niyonzima 2015]; Fe3+ (18.9% inhibition at 5 mM) [Niyonzima 2015]; Hg2+ (25.2% inhibition at 5 mM) [Niyonzima 2015]; iodoacetamide (5.2% inhibition at 5 mM) [Niyonzima 2015]; Mn2+ (14.1% inhibition at 5 mM) [Niyonzima 2015]; no effect by H2O2 and NaClO [Niyonzima 2015]; N-bromosuccinimide (50.3% inhibition at 5 mM) [Niyonzima 2015]; N-diazoacetylnorleucine methyl ester (8.3% inhibition at 5 mM) [Niyonzima 2015]; N-ethylmaleimide (11.2% inhibition at 5 mM) [Niyonzima 2015]; Na+ (7.5% inhibition at 5 mM) [Niyonzima 2015]; PMSF (83.7% inhibition at 5 mM) [Niyonzima 2015]; Sodium azide (22.0% inhibition at 5 mM) [Niyonzima 2015]; tosyl-L-lysylchloromethyl ketone (6.7% inhibition at 5 mM) [Niyonzima 2015]; Urea (4.5% inhibition at 5 mM) [Niyonzima 2015]; Zn2+ (10.9% inhibition at 5 mM) [Niyonzima 2015]
KM in Aspergillus terreus: Km for casein is 5.4 mg/ml [Niyonzima 2015]
Specific activity in Aspergillus terreus: 148.9 µmol/min/mg (purified enzyme, pH 11.0, 40°C) [Niyonzima 2015]
Subunits in Aspergillus terreus: monomer (1 * 16240, SDS-PAGE and LC-MS) [Niyonzima 2015]
Molecular weight in Aspergillus terreus: 16000 Da (about, native PAGE) [Niyonzima 2015]
pH optimum in Aspergillus terreus: 11 [Niyonzima 2015]
Temperature optimum in Aspergillus terreus: 50 °C (assay at) [Niyonzima 2015]
pH stability in Aspergillus terreus: 11-12 (purified enzyme, 28°C, 24 h, completely stable at) [Niyonzima 2015]
Thermal stability in Aspergillus terreus: 40-50 °C (purified enzyme, 24 h, completely stable at) [Niyonzima 2015]; 60-90 °C (purified secreted enzyme, 1 h, completely stable at) [Niyonzima 2015]
Storage in Aspergillus terreus: the enzyme exhibits high storage stability at 4°C, 28°C, and -20°C [Niyonzima 2015]
Purification in Aspergillus terreus: native enzyme 28.6fold by acetone precipitation, freezing of the precipitate for 3 h at -20°C, dissolvation, and lyophilization, followed by concanavalin A lectin affinity chromatography [Niyonzima 2015]
Application in Aspergillus terreus: detergent (alkaline proteases are primarily used in the detergent industry. The addition of the protease to the detergent Super wheel improved its blood stain removal) [Niyonzima 2015]
Substrates and products in Aspergillus candidus: casein + H2O -> hydrolyzed casein [Ohara 1972]
Metals and ions in Aspergillus candidus: no metal ions examined show stimulatory effect [Ohara 1972]
Inhibitors (-) in Aspergillus candidus: Ba2+ (some inhibition at 10 mM) [Ohara 1972]; Ca2+ (some inhibition at 10 mM) [Ohara 1972]; Cd2+ (some inhibition at 1 mM) [Ohara 1972]; Co2+ (some inhibition at 1 mM) [Ohara 1972]; Cu2+ (some inhibition at 1 mM) [Ohara 1972]; DFP [Ohara 1972]; Hg2+ (some inhibition at 1 mM) [Ohara 1972]; metal chelating agents; monoiodoacetic acid; not: sulfhydryl reagents; PCMB [Ohara 1972]; N-bromosuccinimide [Ohara 1972]; Ni2+ (some inhibition at 1 mM) [Ohara 1972]; Pb2+ (some inhibition at 10 mM) [Ohara 1972]; Potato inhibitor [Ohara 1972]; sodium lauryl sulfate [Ohara 1972]; Sr2+ (some inhibition at 10 mM) [Ohara 1972]; Zn2+ (some inhibition at 10 mM) [Ohara 1972]
Molecular weight in Aspergillus candidus: 22000 Da (Aspergillus candidus, calculation from amino acid composition) [Nasuno 1972]; 23000 Da (Aspergillus candidus, gel filtration) [Nasuno 1972]
pH optimum in Aspergillus candidus: 4.9 [Ohara 1972]; 11-11.5 (milk casein) [Ohara 1972]
Temperature optimum in Aspergillus candidus: 43 °C (at pH 8.0, milk casein) [Ohara 1972]; 47 °C (at pH 7.0, milk casein) [Ohara 1972]; 50 °C (at pH 6.0, milk casein) [Ohara 1972]
pH stability in Aspergillus candidus: 5-11 (4°C, stable) [Ohara 1972]; 5-8.5 (30°C, stable) [Ohara 1972]; 6 (50°C, stable) [Ohara 1972]
Thermal stability in Aspergillus candidus: 45 °C (moderate inactivation up to) [Nasuno 1972]; 55 °C (10 min, most stable at pH 6.0) [Nasuno 1972]; 2 mM Ca2+ protect against heat denaturation [Ohara 1972]
Stability in Aspergillus candidus: 2 mM Ca2+ protect against heat denaturation [Ohara 1972]
Substrates and products in Aspergillus melleus: Acetyl-Ala methyl ester + H2O -> Acetyl-Ala + methanol [Morihara 1974]; Acetyl-Ala-Ala methyl ester + H2O -> Acetyl-Ala-Ala + methanol [Morihara 1974]; Acetyl-Ala-Ala-Ala methyl ester + H2O -> Acetyl-Ala-Ala-Ala + methanol [Morihara 1974]; Acetyl-Ala-Ala-Ala-Ala methyl ester + H2O -> Acetyl-Ala-Ala-Ala-Ala + methanol [Morihara 1974]; Acetyl-Ala-Ala-Phe methyl ester + H2O -> Acetyl-Ala-Ala-Phe + methanol [Morihara 1974]; Acetyl-Ala-Phe methyl ester + H2O -> Acetyl-Ala-Phe + methanol [Morihara 1974]; Acetyl-Phe methyl ester + H2O -> Acetyl-Phe + methanol [Morihara 1974]; Benzyloxycarbonyl-Ala-Ala-Lys methyl ester + H2O -> Benzyloxycarbonyl-Ala-Ala-Lys + methanol [Morihara 1974]; Benzyloxycarbonyl-Ala-Lys methyl ester + H2O -> Benzyloxycarbonyl-Ala-Lys + methanol [Morihara 1974]; Benzyloxycarbonyl-Gly-Lys methyl ester + H2O -> Benzyloxycarbonyl-Gly-Lys + methanol [Morihara 1974]; Benzyloxycarbonyl-Leu-Lys methyl ester + H2O -> Benzyloxycarbonyl-Leu-Lys + methanol [Morihara 1974]; Benzyloxycarbonyl-Lys methyl ester + H2O -> Benzyloxycarbonyl-Lys + methanol [Morihara 1974]; Benzyloxycarbonyl-Phe-Lys methyl ester + H2O -> Benzyloxycarbonyl-Phe-Lys + methanol [Morihara 1974]; the esterase activity is markedly promoted by elongating the peptide chain from P1 to P2 or P3 with alanine, irrespectively of the kind of the amino acid residue at the P1-position [Morihara 1974]; leucine or phenylalanine is most efficient at the P2-position [Morihara 1974]; N-Acetyl-L-tyrosine ethyl ester + H2O -> ? [Nakatani 1977]
Inhibitors (-) in Aspergillus melleus: Benzyloxycarbonyl-Ala-Gly-PheCH2Cl [Morihara 1974]; benzeneboronic acid [Nakatani 1977]
KM in Aspergillus melleus: 4.7 mM for acetyl-(Ala)4 methyl ester (Aspergillus melleus) [Morihara 1974]; 6.7 mM for acetyl-(Ala)3 methyl ester (Aspergillus melleus) [Morihara 1974]; 68.5 mM for acetyl-(Ala)2 methyl ester (Aspergillus melleus) [Morihara 1974]; 194 mM for acetyl-(Ala)4 methyl ester (Aspergillus melleus) [Morihara 1974]
kcat in Aspergillus melleus: 28.3 s-1 for Acetyl-Ala methyl ester (Aspergillus melleus) [Morihara 1974]; 1540 s-1 for acetyl-(Ala)3 methyl ester (Aspergillus melleus) [Morihara 1974]; 1970 s-1 for acetyl-(Ala)4 methyl ester (Aspergillus melleus) [Morihara 1974]; 2000 s-1 for acetyl-(Ala)2 methyl ester (Aspergillus melleus) [Morihara 1974]
Substrates and products in Aspergillus niger: casein + H2O -> ? [Abdel Wahab 2018]
Metals and ions in Aspergillus niger: NaCl (activates at up to 12% w/v, the enzyme is stable up to 20% w/v, thermal stability of the enzyme is substantially improved by NaCl) [Abdel Wahab 2018]
Activators (+) in Aspergillus niger: Triton X-100 (activates 20% at 0.5%) [Abdel Wahab 2018]; Tween 80 (slight activation at 0.5%) [Abdel Wahab 2018]
Inhibitors (-) in Aspergillus niger: butanol (50% inhibition after 2 h) [Abdel Wahab 2018]; EDTA [Abdel Wahab 2018]; H2O2 [Abdel Wahab 2018]; iodoacetic acid (strong inhibition at 5 mM) [Abdel Wahab 2018]; the enzyme is completely stable in presence of laundry detergents, overview [Abdel Wahab 2018]; PMSF (strong inhibition at 5 mM) [Abdel Wahab 2018]; SDS (strong inhibition at 0.5%) [Abdel Wahab 2018]; Urea (slight inhibition at 5 mM) [Abdel Wahab 2018]
Source tissue in Aspergillus niger: the enzyme production is increased by 3.6fold with statistically optimized medium when compared to the basal medium, optimization, overview [Abdel Wahab 2018]
pH optimum in Aspergillus niger: 10 [Abdel Wahab 2018]
Temperature optimum in Aspergillus niger: 60 °C [Abdel Wahab 2018]
pH stability in Aspergillus niger: 7-11 (stable at) [Abdel Wahab 2018]
Thermal stability in Aspergillus niger: the thermal stability of the enzyme is substantially improved by NaCl [Abdel Wahab 2018]
Organic solvents in Aspergillus niger: Butanol (50% inhibition after 2 h) [Abdel Wahab 2018]; Ethanol (the enzyme shows excellent stability and compatibility in presence of organic solvents and detergents retaining 115.3% of its activity in presence of ethanol at 40°C for 1 h) [Abdel Wahab 2018]; the enzyme is highly stable in different organic solvents at 40°C for 1-2 h, e.g. in ethanol, methanol, butanol, acetone, benzene, ethyl acetate, and chloroform, all at the concentration of 25% v/v [Abdel Wahab 2018]; the enzyme shows excellent stability and compatibility in presence of commercial detergent Tide retaining 114.5% of its activity in presence of 1% (w/v) at 40°C for 1 h [Abdel Wahab 2018]
Application in Aspergillus niger: the produced enzyme is able to recover silver from used X-ray film under optimized condition, overview [Abdel Wahab 2018]
Substrates and products in Aspergillus fischeri: casein + H2O -> ? [Ida 2017]; Collagen + H2O -> ? [Ida 2017]; the enzyme performs well in removing an egg protein stain when supplemented into a commercial powder detergent [Ida 2017]
Inhibitors (-) in Aspergillus fischeri: CTAB (70% inhibition at 1.0%) [Ida 2017]; Cu2+ [Ida 2017]; SDS (complete inhibition at 1.0%) [Ida 2017]; Triton X-100 (10% inhibition at 1.0%) [Ida 2017]; Tween 20 (5% inhibition at 1.0%) [Ida 2017]
Localisation in Aspergillus fischeri: extracellular (the enzyme is secreted) [Ida 2017]
Source tissue in Aspergillus fischeri: mycelium (the extracellular peptidase production reaches a peak after 72 h and 40°C with 460 U/ml, growth on casein or peptone and crushed feathers) [Ida 2017]
pH optimum in Aspergillus fischeri: 6.5-8 [Ida 2017]
pH range in Aspergillus fischeri: 4.5-11 (over 70% of maximal activity within this range, profile overview) [Ida 2017]
Temperature optimum in Aspergillus fischeri: 55-60 °C [Ida 2017]
Temperature range in Aspergillus fischeri: 30-65 °C (activity range, profile overview) [Ida 2017]
Thermal stability in Aspergillus fischeri: 50 °C (purified enzyme, over 80% activity remaining after 60 min) [Ida 2017]; 55 °C (purified enzyme, 60 min, loss of 65% activity, 65% activity remaining after 30 min) [Ida 2017]; 60 °C (purified enzyme, 18 min, inactivation) [Ida 2017]
Stability in Aspergillus fischeri: the peptidase is stable and functional under conditions of non-ionic surfactants, temperatures up to 45°C for 1 h, and incubation over a wide pH range [Ida 2017]
Application in Aspergillus fischeri: detergent (peptidases are important additives in detergent formulation to remove protein stains such as those from blood, egg, and food debris) [Ida 2017]; industry (peptidases are important enzymes with applications in many industrial sectors, such as the production of cheese, meat, fish, and wine, protein hydrolysates, the pharmaceutical industry, the leather industry, cosmetics, and fine chemicals) [Ida 2017]
Substrates and products in Penicillium citrinum: casein + H2O -> ? [Ida 2017]; Collagen + H2O -> ? [Ida 2017]; the enzyme performs well in removing an egg protein stain when supplemented into a commercial powder detergent [Ida 2017]
Inhibitors (-) in Penicillium citrinum: CTAB (50% inhibition at 1.0%) [Ida 2017]; Cu2+ [Ida 2017]; no inhibition by Tween 20 and Triton X-100 at 1.0% [Ida 2017]; SDS (70% inhibition at 1.0%) [Ida 2017]
Localisation in Penicillium citrinum: extracellular (the enzyme is secreted) [Ida 2017]
Source tissue in Penicillium citrinum: mycelium (the extracellular peptidase production reaches a peak after 168 h and 30°C with 760 U/ml, growth on casein or peptone and crushed feathers) [Ida 2017]
pH optimum in Penicillium citrinum: 7 [Ida 2017]
pH range in Penicillium citrinum: 4.5-11 (over 80% of maximal activity within this range, profile overview) [Ida 2017]
Temperature optimum in Penicillium citrinum: 45 °C [Ida 2017]
Temperature range in Penicillium citrinum: 30-55 °C (acvity range, profile overview) [Ida 2017]
Thermal stability in Penicillium citrinum: 40 °C (purified enzyme, 70% activity remaining after 60 min, over 80% activity after 5-30 min) [Ida 2017]; 50 °C (purified enzyme, loss of 95% activity after 60 min, loss of 75% after 30 min, and 50% after 15 min) [Ida 2017]; 55 °C (purified enzyme, 15 min, inactivation, 90% activity remaining after 5 min) [Ida 2017]; 60 °C (purified enzyme, 5 min, inactivation) [Ida 2017]
Stability in Penicillium citrinum: the peptidase is stable and functional under conditions of non-ionic surfactants, temperatures up to 45°C for 1 h, and incubation over a wide pH range [Ida 2017]
Application in Penicillium citrinum: detergent (peptidases are important additives in detergent formulation to remove protein stains such as those from blood, egg, and food debris) [Ida 2017]; industry (peptidases are important enzymes with applications in many industrial sectors, such as the production of cheese, meat, fish, and wine, protein hydrolysates, the pharmaceutical industry, the leather industry, cosmetics, and fine chemicals) [Ida 2017]
Natural substrates and products in Aspergillus fumigatus: secreted Aspergillus fumigatus protease Alp1 degrades human complement proteins in culture supernatant C3, C4, C5, and C1q as well as immunoglobulin G. C4 is completely degraded. Degradation of C5 and C1q is also observed but is less prominent [Behnsen 2010]
Activators (+) in Aspergillus fumigatus: enzyme secretion induced by Callosobruchus maculatus exoskeleton [Pereira 2006]
Inhibitors (-) in Aspergillus fumigatus: leupeptin (68% inhibition of AP30 at 0.05 mM) [Pereira 2006]; phenylmethylsulfonyl fluoride (100% inhibition of AP30 at 5 mM) [Pereira 2006]
Function in Aspergillus fumigatus: physiological function (secreted Aspergillus fumigatus protease Alp1 degrades human complement proteins C3, C4, and C5. C3b is an important opsonin, but other complement proteins also have essential functions in the defense against microbes. C5b, a cleavage product of C5, initiates formation of the membrane attack complex at a later stage of complement activation, and C5a represents a potent anaphylatoxin. C1q initiates the classical pathway of complement activation, and C4 is part of the C3 convertase of the classical pathway. The enzyme is involved in the mechanism that contributes to evasion from the host complement attack, overview) [Behnsen 2010]
Localisation in Aspergillus fumigatus: extracellular (secreted enzyme, large amounts in the culture supernatant) [Behnsen 2010]
Variants in Aspergillus fumigatus: an alp1 deletion strain, DELTAalp1, is generated from strain DELTAakuBKU80, and the culture supernatant possesses minimal complement-degrading activity. Moreover, protein extract derived from an Escherichia coli strain overproducing Alp1 cleaves C3b, C4b, and C5 [Behnsen 2010]
Subunits in Aspergillus fumigatus: x * 15500, AP15, SDS-PAGE and mass spectrometry, x * 30000, AP30, SDS-PAGE and mass spectrometry [Pereira 2006]
Molecular weight in Aspergillus fumigatus: 15500 Da (x * 15500, AP15, SDS-PAGE and mass spectrometry, x * 30000, AP30, SDS-PAGE and mass spectrometry) [Pereira 2006]; 30000 Da (x * 15500, AP15, SDS-PAGE and mass spectrometry, x * 30000, AP30, SDS-PAGE and mass spectrometry) [Pereira 2006]
pH optimum in Aspergillus fumigatus: 7.5 (assay at) [Behnsen 2010]
Temperature optimum in Aspergillus fumigatus: 37 °C (assay at) [Behnsen 2010]
Cloning in Aspergillus fumigatus: overexpression in Escherichia coli strain BL21(DE3) [Behnsen 2010]
Purification in Aspergillus fumigatus: AP30 purified by cationic exchange resin followed by an affinity column, AP15 partially purified using an anion-exchange column [Pereira 2006]
Substrates and products in Aspergillus clavatus: no exoprotease activity [Ogundero 1986]
Localisation in Aspergillus clavatus: extracellular [Ogundero 1986]
Source tissue in Aspergillus clavatus: culture fluid [Tremacoldi 2005]
pH optimum in Aspergillus clavatus: 7.8 (gelatin) [Ogundero 1986]; 9.5 [Tremacoldi 2005]
Temperature optimum in Aspergillus clavatus: 37 °C [Ogundero 1986]; 40 °C [Tremacoldi 2005]
pH stability in Aspergillus clavatus: 6-12 [Tremacoldi 2005]
Thermal stability in Aspergillus clavatus: 40 °C (half-life 90 min) [Tremacoldi 2005]; 45 °C (half-life 25 min) [Tremacoldi 2005]; 50 °C (half-life 18 min) [Tremacoldi 2005]
Cloning in Aspergillus clavatus: sequence comparisons between Aspergillus species and different proteases, clustering of alkaline proteases, phylogenetic tree, overview [Morya 2012]
Substrates and products in Aspergillus sydowii: Hemoglobin + H2O -> Hydrolyzed hemoglobin [Nakagawa 1970]; specificity overview [Danno 1973a]; Oxidized insulin B-chain + H2O -> Hydrolyzed oxidized insulin B-chain [Danno 1973a]
Inhibitors (-) in Aspergillus sydowii: DFP [Nakagawa 1970]; cysteine; EDTA; KCN; not: sulfhydryl reagents; PCMB [Nakagawa 1970]; N-bromosuccinimide [Nakagawa 1970]; Potato inhibitor [Nakagawa 1970]
Localisation in Aspergillus sydowii: extracellular [Nakagawa 1970]
pH stability in Aspergillus sydowii: 7.5 (35°C, highest stability) [Nakagawa 1970]
Thermal stability in Aspergillus sydowii: 35 °C (pH 7.5, highest stability) [Nakagawa 1970]; 55 °C (pH 7.5, 10 min, complete inactivation after incubation in 0.01 M sodium phosphate, Aspergillus sydowi) [Nakagawa 1970]
Expression in Aspergillus nidulans: the enzyme is not induced by lipids [Castro-Ochoa 2013]
Source tissue in Aspergillus nidulans: mycelium (no proteolytic activity in minimal medium with 1% glucose or with skim milk as nitrogen source, low levels of proteolytic activity in the absence of an additionel nitrogen source, highest enzyme activity and production in medium with 0.5% beef extract, culture conditions, overview) [Castro-Ochoa 2013]
Subunits in Aspergillus nidulans: x * 35000, SDS-PAGE [Castro-Ochoa 2013]
Molecular weight in Aspergillus nidulans: 35000 Da (x * 35000, SDS-PAGE) [Castro-Ochoa 2013]
pH optimum in Aspergillus nidulans: 8 (assay at) [Castro-Ochoa 2013]
Temperature optimum in Aspergillus nidulans: 37 °C (assay at) [Castro-Ochoa 2013]
Cloning in Aspergillus nidulans: gene prtA, DNA and amino acid sequence determination and analysis, expression in Pichia pastoris strain X-33 as inactive enzyme, the presence of this enzyme was toxic for the host and resulted in cell lysis, modification of the culture medium constituents improve the expression by 6.4fold [Castro-Ochoa 2013]

Enzyme: EC 3.4.21.63: Oryzin.
Protein in Bacillus licheniformis: originally isolated from Erzurum Ilica hot springs [Yilmaz 2016]
Names used in Bacillus licheniformis: Alkaline protease [Yilmaz 2016]
Protein in Streptomyces sp. M30: A0A0C4XY83 [Xin 2015]
Names used in Streptomyces sp. M30: Alkaline protease [Xin 2015]; SapHM [Xin 2015]
Protein in Aspergillus terreus: studied in [Niyonzima 2015]
Names used in Aspergillus terreus: Alkaline protease [Niyonzima 2015]; Aspergillus terreus protease [Niyonzima 2015]
Protein in Aspergillus candidus: studied in [Nasuno 1972, Ohara 1972]
Protein in Aspergillus melleus: studied in [Morihara 1974, Nakatani 1977]
Protein in Aspergillus niger: studied in [Abdel Wahab 2018]
Names used in Aspergillus niger: Alkaline protease [Abdel Wahab 2018]
Protein in Aspergillus fischeri: NFIA_035730 (A1CZ35) (i.e. Neosartorya fischeri or Aspergillus fischerianus) [Ida 2017]
Names used in Aspergillus fischeri: collagenolytic serine peptidase [Ida 2017]
Protein in Penicillium citrinum: Q9Y749 [Ida 2017]
Names used in Penicillium citrinum: collagenolytic serine peptidase [Ida 2017]
Protein in Aspergillus fumigatus: studied in [Pereira 2006, Behnsen 2010]
Names used in Aspergillus fumigatus: Alkaline proteinase [Pereira 2006]; AP15 [Pereira 2006]; AP30 [Pereira 2006]; protease Alp1 [Behnsen 2010]
Protein in Aspergillus clavatus: studied in [Ogundero 1986]; induced by growth on glucose and casein at 1% each [Tremacoldi 2005]; alp1 (A1CIA7) [Morya 2012]
Protein in Aspergillus sydowii: studied in [Nakagawa 1970, Danno 1973a]
Protein in Aspergillus nidulans: gene prtA [Castro-Ochoa 2013]
Names used in Aspergillus nidulans: Alkaline protease [Castro-Ochoa 2013]; PrtA [Castro-Ochoa 2013]; PrtA protease [Castro-Ochoa 2013]

References:
[Morihara 1974] Morihara, K.; Oka, T.; Tsuzuki, H. Comparative study of various serine alkaline proteinases from microorganisms. Esterase activity against N-acylated peptide ester substrates (1974), Arch. Biochem. Biophys., 165, 72-79.
[Nakagawa 1970] Nakagawa, Y. Alkaline proteinases from Aspergillus (1970), Methods Enzymol., 19, 581-591.
[Nasuno 1972] Nasuno, S.; Ohara, T. Purification of alkaline proteinase from Aspergillus candidus (1972), Agric. Biol. Chem., 36, 1791-1796.
[Ohara 1972] Ohara, T.; Nasuno, S. Enzymic properties of alkaline proteinase from Aspergillus candidus (1972), Agric. Biol. Chem., 36, 1797-1802.
[Danno 1973a] Danno, G.; Natake, M. Substrate specificity of alkaline proteinases from Aspergillus sydowi and Aspergillus sulphureus (1973), Agric. Biol. Chem., 37, 1493-1496.
[Nakatani 1977] Nakatani, H.; Fujiwake, H.; Hiromi, K. Interaction of Asp. melleus Semi-alkaline protease with benzeneboronic acid (1977), J. Biochem., 81, 1269-1272.
[Ogundero 1986] Ogundero, V.W.; Osunlaja, S.O. The purification and activities of an alkaline protease of Aspergillus clavatus from Nigerian poultry feeds (1986), J. Basic Microbiol., 26, 241-248.
[Tremacoldi 2005] Tremacoldi, C.R.; Carmona, E.C. Production of extracellular alkaline proteases by Aspergillus clavatus (2005), World J. Microbiol. Biotechnol., 21, 169-172.
[Pereira 2006] Pereira, J.L.; Franco, O.L.; Noronha, E.F. Production and biochemical characterization of insecticidal enzymes from Aspergillus fumigatus toward Callosobruchus maculatus (2006), Curr. Microbiol., 52, 430-434.
[Morya 2012] Morya, V.; Yadav, S.; Kim, E.; Yadav, D. In silico characterization of alkaline proteases from different species of Aspergillus (2012), Appl. Biochem. Biotechnol., 166, 243-257.
[Behnsen 2010] Behnsen, J.; Lessing, F.; Schindler, S.; Wartenberg, D.; Jacobsen, I.D.; Thoen, M.; Zipfel, P.F.; Brakhage, A.A. Secreted Aspergillus fumigatus protease Alp1 degrades human complement proteins C3, C4, and C5 (2010), Infect. Immun., 78, 3585-3594.
[Castro-Ochoa 2013] Castro-Ochoa, D.; Pena-Montes, C.; Farres, A. Evaluation of strategies to improve the production of alkaline protease PrtA from Aspergillus nidulans (2013), Appl. Biochem. Biotechnol., 169, 1672-1682.
[Niyonzima 2015] Niyonzima, F.N.; More, S.S. Purification and characterization of detergent-compatible protease from Aspergillus terreus gr (2015), 3 Biotech, 5, 61-70 .
[Abdel Wahab 2018] Abdel Wahab, W.A.; Ahmed, S.A. Response surface methodology for production, characterization and application of solvent, salt and alkali-tolerant alkaline protease from isolated fungal strain Aspergillus niger WA 2017 (2018), Int. J. Biol. Macromol., 115, 447-458 .
[Yilmaz 2016] Yilmaz, B.; Baltaci, M.O.; Sisecioglu, M.; Adiguzel, A. Thermotolerant alkaline protease enzyme from Bacillus licheniformis A10 purification, characterization, effects of surfactants and organic solvents (2016), J. Enzyme Inhib. Med. Chem., 31, 1241-1247 .
[Xin 2015] Xin, Y.; Sun, Z.; Chen, Q.; Wang, J.; Wang, Y.; Luogong, L.; Li, S.; Dong, W.; Cui, Z.; Huang, Y. Purification and characterization of a novel extracellular thermostable alkaline protease from Streptomyces sp. M30 (2015), J. Microbiol. Biotechnol., 25, 1944-1953 .
[Ida 2017] Ida, E.L.; da Silva, R.R.; de Oliveira, T.B.; Souto, T.B.; Leite, J.A.; Rodrigues, A.; Cabral, H. Biochemical properties and evaluation of washing performance in commercial detergent compatibility of two collagenolytic serine peptidases secreted by Aspergillus fischeri and Penicillium citrinum (2017), Prep. Biochem. Biotechnol., 47, 282-290 .